Organism: Homo sapiens

Regulation collected from pathway and interaction resources:
AR (Androgen receptor) regulates transcription of [this gene product] [HTRIdb; PMID 20610535]
SMAD3 (SMAD family member 3) induces transcription of [this gene product] [RegNetwork, TFactS, TRED, DoRothEA confidence A; PMID 11279127]
SMAD7 (SMAD family member 7) represses transcription of [this gene product] [TFactS; PMID 11279127]
hsa-miR-202-3p targets the mRNA of [this gene product] [miRTarBase; PMID 37226011]

Intercellular roles and location: ecm, extracellular, intracellular, ligand, secreted

Target: COL6A3
Identifier: P12111
Protein name: Collagen alpha-3(VI) chain